Pathway figure: Studies indicate that extracellular vesicles derived from pluripotent stem cells reduce vascular remodeling in pulmonary arterial hypertension by targeting HIF-1 and Runx2
Paper: Mesenchymal stem cells and derived extracellular vesicles in major respiratory diseases: from multifaceted molecular mechanisms to clinical perspectives. Ang Li, et al. Front Cell Dev Biol. 2026 Jun 01;14(NA). PMC13265525, F3
Text mining of the figure suggests these Homo sapiens genes: MSC, EPO, HGF, RUNX2, NOTCH1, PAH

Caption: Studies indicate that extracellular vesicles derived from pluripotent stem cells reduce vascular remodeling in pulmonary arterial hypertension by targeting HIF-1 and Runx2. Additionally, these vesicles can inhibit the development of pulmonary arterial hypertension via mechanisms dependent on microRNA-200. By secreting VEGF and HGF, MSCs enhance the repair and regeneration of endothelial cells and smooth muscle cells in pulmonary arteries, leading to better structure and functionality of these blood vessels. By regulating HIF-1, Prostaglandin E1 lessens cell death and enhances the migration of mesenchymal stem cells in cases of pulmonary arterial hypertension. Through the Notch1/Jagged pathway, EPO plays a crucial role in regulating the proliferation and migration of bone marrow mesenchymal stem cells, aiding in the management of pulmonary artery hypertension. Altering mesenchymal stem cells with superoxide dismutase one mitigates high-altitude pulmonary edema by suppressing oxidative stress via the Nrf2/HO-1 pathway
